Pathway: 2-deoxy-D-ribose 1-phosphate degradation
Organism: Shewanella baltica (strain OS185)

Class: Carbohydrate degradation

Sub-pathway: D-glyceraldehyde 3-phosphate and acetaldehyde from 2-deoxy-alpha-D-ribose 1-phosphate
Step 1 of 2: Phosphopentomutase, gene deoB (Shew185_3228), UniProt A6WRB6, EC 5.4.2.7
  2-deoxy-alpha-D-ribose 1-phosphate = 2-deoxy-D-ribose 5-phosphate [RHEA:27658]
  alpha-D-ribose 1-phosphate = D-ribose 5-phosphate [RHEA:18793]
  Cofactors: Mn(2+)
  Location: Cytoplasm
  Evidence for the pathway: by sequence model
Step 2 of 2: Deoxyribose-phosphate aldolase, gene deoC (Shew185_3230), UniProt A6WRB8, EC 4.1.2.4
  2-deoxy-D-ribose 5-phosphate = D-glyceraldehyde 3-phosphate + acetaldehyde [RHEA:12821]
  Location: Cytoplasm
  Function: Catalyzes a reversible aldol reaction between acetaldehyde and D-glyceraldehyde 3-phosphate to generate 2-deoxy-D-ribose 5-phosphate.
  Evidence for the pathway: by sequence model
